Curated chemical-gene interactions, Comparative Toxicogenomics Database
Organism: Mugil cephalus

Interactions in context:
- [Zinc co-treated with the compound co-treated with Lead co-treated with Chromium co-treated with Polychlorinated Biphenyls co-treated with DDT] results in increased activity of CAT protein (PMID 15642630)
- [Zinc co-treated with the compound co-treated with Lead co-treated with Chromium co-treated with Polychlorinated Biphenyls co-treated with DDT] results in increased activity of SOD1 protein (PMID 15642630)
- [Zinc co-treated with the compound co-treated with Lead co-treated with Chromium co-treated with Polychlorinated Biphenyls co-treated with DDT] results in increased activity of SOD2 protein (PMID 15642630)

Compound: Copper (MeSH D003300)
